MNXR108890: protein N6-(4-aminobutyl)-L-lysine,hydrogen-donor:oxygen oxidoreductase (2-hydroxylating)

Reaction: Reduced acceptor (MNXM1102419) + [eIF5A-precursor]-deoxyhypusine (MNXM726755) + O2 (MNXM735438) = Acceptor (MNXM8975) + Protein N6-[(R)-4-amino-2-hydroxybutyl]-L-lysine (MNXM9051) + H2O (WATER)
Not balanced or not checked.
Compounds:
- Reduced acceptor (MNXM1102419; keggC:C00030)
- [eIF5A-precursor]-deoxyhypusine (MNXM726755; keggC:C07282), C11H22N4O2*2, charge 0, SMILES [*]NC(=O)[C@H](CCCCNCCCCN)NC([*])=O
- O2 (MNXM735438; chebi:15379), O2, charge 0, SMILES O=O
- Acceptor (MNXM8975; keggC:C00028)
- Protein N6-[(R)-4-amino-2-hydroxybutyl]-L-lysine (MNXM9051; keggC:C04679), C11H22N4O3*2, charge 0, SMILES [*]NC(=O)[C@H](CCCCNC[C@H](O)CCN)NC([*])=O
- H2O (WATER; mnx:WATER), H2O, charge 0, SMILES [H]O[H]
EC numbers: 1.14.99.29 (deoxyhypusine monooxygenase)

The same reaction in each source database:
- KEGG R04437 (protein N6-(4-aminobutyl)-L-lysine,hydrogen-donor:oxygen oxidoreductase (2-hydroxylating)): [eIF5A-precursor]-deoxyhypusine + Reduced acceptor + Oxygen <=> Protein N6-[(R)-4-amino-2-hydroxybutyl]-L-lysine + Acceptor + H2O
